# Fur regulon

Organism: Vibrio angustum S14
Source: RegPrecise 3
Regulator type: Transcription factor
Regulation mode: repressor (activator)
Size: 64 genes in 28 operons
Method: comparative genomics reconstruction; positions are relative to the first gene's start codon

Regulated operons:
Operon COG0778
  Site: AAAAAATAACTATTTTCATTT at -30 (score 5.3)
  COG0778 (VAS14_05758): Nitroreductase
Operon VAS14_08970
  Site: TAATGATTACCATTCTCATTA at -74 (score 5.3)
  VAS14_08970: outer membrane protein OmpU
Operon huvX-hutZ
  Site: GAATAATATCAATTATCATTT at -206 (score 5.4)
  huvX (VAS14_03953): Putative heme iron utilization protein
  hutZ (VAS14_03948): Pyridoxamine 5'-phosphate oxidase-related putative heme iron utilization protein # hutZ
Operon sitA-sitB-sitC-sitD
  Sites: TATTGATAATAATTATCAATT at -89 (score 6.1); TAATAATTATCAATTGCATTT at -83 (score 4.8)
  sitA (VAS14_10539): Manganese ABC transporter, periplasmic-binding protein SitA
  sitB (VAS14_10534): Manganese ABC transporter, ATP-binding protein SitB
  sitC (VAS14_10529): Manganese ABC transporter, inner membrane permease protein SitC
  sitD (VAS14_10524): Manganese ABC transporter, inner membrane permease protein SitD
Operon COG3315
  Site: AACTGATAATTATTATCATCT at -42 (score 5.7)
  COG3315 (VAS14_21832): O-Methyltransferase involved in polyketide biosynthesis
Operon PF03929-PF10029-cbiM-VIBHAR_06747-VIBHAR_06746-PF01297-COG1121-COG1108-COG0803
  Site: CAATAAGAACGATTATCAATT at -61 (score 5.2)
  PF03929 (VAS14_12444): Uncharacterized protein involved in iron uptake
  PF10029 (VAS14_12439): Predicted periplasmic protein (DUF2271)
  cbiM (VAS14_12434): ABC-type Co2+ transport system, periplasmic component
  VIBHAR_06747 (VAS14_12429): conserved hypothetical protein
  VIBHAR_06746 (VAS14_12424): conserved hypothetical protein
  PF01297 (VAS14_12419): ABC transporter, metal-binding lipoprotein
  COG1121 (VAS14_12414): ABC-type Mn/Zn transport systems, ATPase component
  COG1108 (VAS14_12409): ABC-type Mn2+/Zn2+ transport systems, permease components
  COG0803 (VAS14_12404): ABC-type metal ion transport system, periplasmic component/surface adhesin
Operon VV21178-VV21177-VCA0003
  Sites: TAATGATAATAAGTTTCATTA at -53 (score 5.4); TAATAAGTTTCATTATCATGT at -47 (score 4.7)
  VV21178 (VAS14_10859): ABC-type dipeptide/oligopeptide/nickel transport system, ATPase component
  VV21177 (VAS14_10854): ABC-type oligopeptide transport system, ATPase component
  VCA0003 (VAS14_10849): Conesrved hypothetical protein
Operon sodA-PF10952
  Site: TAATGATAATAGTTATCATTA at -55 (score 6.1)
  sodA (VAS14_05603): Manganese superoxide dismutase (EC 1.15.1.1)
  PF10952 (VAS14_05608): Protein of unknown function (DUF2753)
Operon mntH
  Site: AAATGACATTGATTATCATTT at -61 (score 5.6)
  mntH (VAS14_12039): Manganese transport protein MntH
Operon fbpA-fbpB-fbpC
  Site: TATTGAGAAACATTATCATTA at -46 (score 5.6)
  fbpA (VAS14_20031): Ferric iron ABC transporter, iron-binding protein
  fbpB (VAS14_20036): Ferric iron ABC transporter, permease protein
  fbpC (VAS14_20041): Ferric iron ABC transporter, ATP-binding protein
Operon VCA1041
  Site: TAATGCGAATGTTTATCATTT at -123 (score 5.5)
  VCA1041 (VAS14_13784): Phosphomannomutase
Operon fhuE-PF11932-exbB1-exbB2-exbD2-tonB-VC1543
  Site: AAATGGTAATGGTTATCACTT at -189 (score 5.5)
  fhuE (VAS14_12509): Putative ferrichrome-iron receptor
  PF11932 (VAS14_12504): hypothetical protein
  exbB1 (VAS14_12499): Biopolymer transport protein ExbB-related protein
  exbB2 (VAS14_12494): TonB system transport protein ExbB2
  exbD2 (VAS14_12489): TonB system transport protein ExbD2
  tonB (VAS14_12484): Periplasmic protein TonB
  VC1543 (VAS14_12479): TPR domain protein, putative component of TonB system
Operon COG2910
  Site: TAATGCAAACTATTATCATTA at -48 (score 5.6)
  COG2910 (VAS14_10719): Putative NADH-flavin reductase
Operon irpA
  Sites: AAATGCAAATTATTACCATTA at -141 (score 5.5); TAATAATAACAATTATCACTT at -73 (score 5.7)
  irpA (VAS14_01246): Iron-regulated protein A precursor
Operon PF00106
  Site: AATTGATAATTATTATCAATA at -128 (score 6.1)
  PF00106 (VAS14_10544): Short chain dehydrogenase
Operon tonB-hmu-exbB-hmu-exbD-hmu-hmuT-hmuU-hmuV
  Site: AAATGATAATTGATATTATTC at -190 (score 5.4)
  tonB-hmu (VAS14_03958): Periplasmic protein TonB involved in hemin uptake
  exbB-hmu (VAS14_03963): TonB system transport protein ExbB involved in hemin uptake
  exbD-hmu (VAS14_03968): TonB system transport protein ExbD involved in hemin uptake
  hmuT (VAS14_03973): Hemin ABC transporter, periplasmic hemin-binding protein
  hmuU (VAS14_03978): Hemin ABC transporter, permease component
  hmuV (VAS14_03983): Hemin ABC transporter, ATP-binding subunit
Operon COG3016
  Site: AATTGATAATAACTCGTATTA at -93 (score 5.2)
  COG3016 (VAS14_06553): Conserved hypothetical iron-regulated protein
Operon VC0074
  Site: AATTACGAATCATTATCGTTT at -62 (score 5.2)
  VC0074 (VAS14_22809): conserved hypothetical protein
Operon VV1_2646-pqiA-pqiB
  Sites: AAATGAAAACACTTAACAATA at -60 (score 4.7); TAATAGGAATCATTATCACTG at -41 (score 4.8)
  VV1_2646 (VAS14_02953): ABC-type multidrug transport system, ATPase and permease component
  pqiA (VAS14_02958): Paraquat-inducible protein A
  pqiB (VAS14_02963): Paraquat-inducible protein B
Operon VSAK1_14737
  Site: AAATGATAGTAATTATCGTTT at -80 (score 5.5)
  VSAK1_14737 (VAS14_03678): TonB-dependent hemin , ferrichrome receptor
Operon VC1572-fumC
  Sites: AGATGATAATAATTATCAGTA at -98 (score 5.6); TAATAATTATCAGTAGCAATT at -92 (score 4.5); CAATGATAATGATTATCAATA at -44 (score 5.6)
  VC1572 (VAS14_13589): hypothetical protein
  fumC (VAS14_13594): Fumarate hydratase class II (EC 4.2.1.2)
Operon fepA
  Site: AAGTGATAATTATTTGCATTA at -70 (score 5.6)
  fepA (VAS14_15544): TonB-dependent ferric achromobactin receptor
Operon viuB
  Site: AAATAAAAACCATTCTCAATT at -29 (score 5.5)
  viuB (VAS14_04423): Siderophore-interacting protein ViuB
Operon VIBHAR_06920
  Site: AAATAAAAACCATTCTCAATT at -29 (score 5.5)
  VIBHAR_06920 (VAS14_04423): Siderophore-interacting protein ViuB
Operon feoB-feoC
  Site: AAGTGATAAGCGATATCATTT at -82 (score 5.1)
  feoB (VAS14_04118): Ferrous iron transport protein B
  feoC (VAS14_04123): Ferrous iron transport protein C
Operon feoA-feoB-feoC
  Site: AAATGCTAATAATTCTTATTA at -36 (score 5.8)
  feoA (VAS14_17796): Ferrous iron transport protein A
  feoB (VAS14_17801): Ferrous iron transport protein B
  feoC (VAS14_17806): Ferrous iron transport protein C
Operon VAS14_13349-fecD-fecE
  Sites: ATATAGTAATAAGTCTCATTA at -116 (score 4.6); TAACGATAATTATTATCATTA at -53 (score 5.8); TAATTATTATCATTATTATTT at -47 (score 5)
  VAS14_13349: Periplasmic binding protein
  fecD (VAS14_13354): Iron(III) dicitrate transport system permease protein FecD (TC 3.A.1.14.1)
  fecE (VAS14_13359): Iron(III) dicitrate transport ATP-binding protein FecE (TC 3.A.1.14.1)
Operon VSAK1_04950
  Site: AAATGATAATTCATCTCATTT at -27 (score 5.6)
  VSAK1_04950 (VAS14_12284): TonB-dependent siderophore receptor

Biological process: Iron homeostasis
Effector: Iron ion, (Fe2+)
Regulator family: FUR
Regulator locus tag: VAS14_17676
Regulog: Fur - Vibrionales
